L-histidine biosynthesis in Stenotrophomonas maltophilia (strain R551-3)

Class: Amino-acid biosynthesis

Sub-pathway: L-histidine from 5-phospho-alpha-D-ribose 1-diphosphate
Step 1 of 9: ATP phosphoribosyltransferase, gene hisG (Smal_1756), UniProt B4STN6, EC 2.4.2.17
  1-(5-phospho-beta-D-ribosyl)-ATP + diphosphate = 5-phospho-alpha-D-ribose 1-diphosphate + ATP [RHEA:18473]
  Cofactors: Mg(2+)
  Regulation: Feedback inhibited by histidine.
  Location: Cytoplasm
  Function: Catalyzes the condensation of ATP and 5-phosphoribose 1-diphosphate to form N'-(5'-phosphoribosyl)-ATP (PR-ATP). Has a crucial role in the pathway because the rate of histidine biosynthesis seems to be controlled primarily by regulation of HisG enzymatic activity.
  Evidence for the pathway: by sequence model
Step 4 of 9: 1-(5-phosphoribosyl)-5-[(5-phosphoribosylamino)methylideneamino] imidazole-4-carboxamide isomerase, gene hisA (Smal_1761), UniProt B4STP1, EC 5.3.1.16
  1-(5-phospho-beta-D-ribosyl)-5-[(5-phospho-beta-D-ribosylamino)methylideneamino]imidazole-4-carboxamide = 5-[(5-phospho-1-deoxy-D-ribulos-1-ylimino)methylamino]-1-(5-phospho-beta-D-ribosyl)imidazole-4-carboxamide [RHEA:15469]
  Location: Cytoplasm
  Evidence for the pathway: by sequence model
Step 5 of 9: Imidazole glycerol phosphate synthase subunit HisF, gene hisF (Smal_1762), UniProt B4STP2, EC 4.3.2.10
  5-[(5-phospho-1-deoxy-D-ribulos-1-ylimino)methylamino]-1-(5-phospho-beta-D-ribosyl)imidazole-4-carboxamide + L-glutamine = D-erythro-1-(imidazol-4-yl)glycerol 3-phosphate + 5-amino-1-(5-phospho-beta-D-ribosyl)imidazole-4-carboxamide + L-glutamate + H(+) [RHEA:24793]
  Location: Cytoplasm
  Evidence for the pathway: by sequence model
Step 6 of 9: Histidine biosynthesis bifunctional protein HisB, gene hisB (Smal_1759), UniProt B4STN9, EC 3.1.3.15, 4.2.1.19
  D-erythro-1-(imidazol-4-yl)glycerol 3-phosphate = 3-(imidazol-4-yl)-2-oxopropyl phosphate + H2O [RHEA:11040]
  L-histidinol phosphate + H2O = L-histidinol + phosphate [RHEA:14465]
  Cofactors: Mg(2+)
  Location: Cytoplasm
  Evidence for the pathway: by sequence model
Step 7 of 9: Histidinol-phosphate aminotransferase, gene hisC (Smal_1758), UniProt B4STN8, EC 2.6.1.9
  L-histidinol phosphate + 2-oxoglutarate = 3-(imidazol-4-yl)-2-oxopropyl phosphate + L-glutamate [RHEA:23744]
  Cofactors: pyridoxal 5'-phosphate
  Evidence for the pathway: by sequence model
Step 8 of 9: Histidine biosynthesis bifunctional protein HisB, gene hisB (Smal_1759), UniProt B4STN9, EC 3.1.3.15, 4.2.1.19
  D-erythro-1-(imidazol-4-yl)glycerol 3-phosphate = 3-(imidazol-4-yl)-2-oxopropyl phosphate + H2O [RHEA:11040]
  L-histidinol phosphate + H2O = L-histidinol + phosphate [RHEA:14465]
  Cofactors: Mg(2+)
  Location: Cytoplasm
  Evidence for the pathway: by sequence model
